C6 transcription factor Pro1
KEGG ortholog K21547
Symbol: PRO1, NOSA

Functional classification
KEGG Orthology (KO) > Brite Hierarchies > Protein families: genetic information processing > Transcription factors
Transcription factors > Eukaryotic type > Zinc finger > Cys6 metabolic regulators in fungi

References
Masloff S et al. Functional analysis of the C6 zinc finger gene pro1 involved in fungal sexual development. Fungal Genet Biol 36:107-16 (2002) doi:10.1016/S1087-1845(02)00010-5
Soukup AA et al. NosA, a transcription factor important in Aspergillus fumigatus stress and developmental response, rescues the germination defect of a laeA deletion. Fungal Genet Biol 49:857-65 (2012) doi:10.1016/j.fgb.2012.09.005
